EC 2.4.1.228: lactosylceramide 4-alpha-galactosyltransferase

Other names: Galbeta1-4Glcbeta1-Cer alpha1,4-galactosyltransferase; globotriaosylceramide/CD77 synthase; histo-blood group P(k) UDP-galactose
Class: Transferases (EC 2.-.-.-) > Glycosyltransferases (EC 2.4.-.-) > Hexosyltransferases (EC 2.4.1.-)
Reaction catalysed:
- a beta-D-Gal-(1->4)-beta-D-Glc-(1<->1)-Cer(d18:1(4E)) + UDP-alpha-D-galactose = a globoside Gb3Cer (d18:1(4E)) + UDP + H(+)
Rhea reactions: a beta-D-Gal-(1->4)-beta-D-Glc-(1<->1)-Cer(d18:1(4E)) + UDP-alpha-D-galactose = a globoside Gb3Cer (d18:1(4E)) + UDP + H(+) (RHEA:11924)
Pathways recorded on its proteins:
- Glycolipid biosynthesis (6)
- Protein modification; protein glycosylation (1)

Swiss-Prot proteins (6 in 6 organisms):
- Gorilla gorilla gorilla (Western lowland gorilla): A4GALT (Q9N290)
- Homo sapiens (Human): A4GALT (Q9NPC4)
- Mus musculus (Mouse): A4galt (Q67BJ4)
- Pan troglodytes (Chimpanzee): A4GALT (Q9N291)
- Pongo pygmaeus (Bornean orangutan): A4GALT (Q9N289)
- Rattus norvegicus (Rat): A4galt (Q9JI93)
